Distinct effects on the mitogen-activated protein kinase (MAPK) pathway signaling by BRAF and MEK inhibitors in BRAF-mutant and BRAF wild-type cells
Combining Targeted Therapy With Immunotherapy in BRAF-Mutant Melanoma: Promise and Challenges. Siwen Hu-Lieskovan, et al. J Clin Oncol. 2014 Jul 20;32(21):2248-2254. PMC4164812, F2

Distinct effects on the mitogen-activated protein kinase (MAPK) pathway signaling by BRAF and MEK inhibitors in BRAF-mutant and BRAF wild-type cells. (A) In BRAF-mutant melanoma cells, both BRAF inhibitors (BRAFi) and MEK inhibitors (MEKi) inhibit the MAPK pathway, resulting in increased apoptosis, tumor antigen expression, and decreased release and/or expression of suppressive cytokines and ligands (eg, interleukin-6, interleukin-10, transforming growth factor beta, programmed cell death protein 1 ligand). (B) BRAF inhibition in BRAF wild-type cells that have upstream MAPK signaling results in paradoxical activation of the MAPK pathway. This phenomenon can increase effector T or natural killer cell function but also has the potential to lead to exhaustion. Overreacting T cells could attack normal cells causing autoimmune toxicity. The paradoxical MAPK activation could also have the potential to increase immune suppressive cell functions (eg, myeloid-derived suppressor cells, T regulatory cells). (C) Adding a MEKi to the BRAFi in BRAF wild-type immune cells could decrease autoimmune toxicity or release of suppressive factors and inhibit immune suppressive cells. There might be detrimental effects on T-cell functions, but there is also the potential to balance the overexhausted T cells. P, phosporylation.

Text mining of the figure suggests these Homo sapiens genes: RAF1, BRAF, MAPK3, MAP2K2, MAPK1, MAP2K1
